Pathway figure: Model for the limitation of the ERK1/2 signal by PRMT5
Paper: Protein Arginine Methyltransferase 5 Regulates ERK1/2 Signal Transduction Amplitude and Cell Fate Through CRAF. Pedro Andreu-Pérez, et al. Sci Signal. 2011 Sep 13;4(190):ra58-ra58. PMC6312726, F7

Caption: Model for the limitation of the ERK1/2 signal by PRMT5. Growth factors or mutated RAS activate CRAF and thereby the MAPK signaling pathway. PRMT5 promotes CRAF degradation and limits its catalytic activity, reducing the activation of downstream kinases, such as MEK1/2 and ERK1/2. In contrast, PRMT5 does not affect downstream signals in cells with BRAFV600E, which are independent of RAS. Decreasing PRMT5 activity (pharmacologically or by its knockdown) increases the stability of activated CRAF, increasing the amplitude of the ERK1/2 signal and the integrated signal strength and consequently affecting the evoked biological response.
